MNXR162859: Triacylglycerol acylhydrolase (14:0/20:5(5Z,8Z,11Z,14Z,17Z)/18:2(9Z,12Z))

Reaction: 1,2-Diacyl-sn-glycerol(14:0/20:5(5Z,8Z,11Z,14Z,17Z)) + (9Z,12Z)-octadecadienoate = Triacylglycerol (14:0/20:5(5Z,8Z,11Z,14Z,17Z)/18:2(9Z,12Z)) + H2O
Not balanced or not checked.
Compounds:
- 1,2-Diacyl-sn-glycerol(14:0/20:5(5Z,8Z,11Z,14Z,17Z)) (MNXM1091508; biggM:12dgr140205n3)
- (9Z,12Z)-octadecadienoate (MNXM1108069; chebi:30245), C18H31O2, charge -1, SMILES CCCCC/C=C\C/C=C\CCCCCCCC(=O)[O-]
- Triacylglycerol (14:0/20:5(5Z,8Z,11Z,14Z,17Z)/18:2(9Z,12Z)) (MNXM1094166; biggM:tag140205n3182n6)
- H2O (WATER; mnx:WATER), H2O, charge 0, SMILES [H]O[H]

The same reaction in each source database:
- BiGG TAGAH_MYRS_EPA_LNA_c (Triacylglycerol acylhydrolase (14:0/20:5(5Z,8Z,11Z,14Z,17Z)/18:2(9Z,12Z))): H+ + Linoleic acid (all cis C18:2) n-6 + 1,2-Diacyl-sn-glycerol(14:0/20:5(5Z,8Z,11Z,14Z,17Z)) = H2O H2O + Triacylglycerol (14:0/20:5(5Z,8Z,11Z,14Z,17Z)/18:2(9Z,12Z))
